tRNA charging in Escherichia coli W
Subsystem of iEC1364_W, a genome-scale metabolic model of Escherichia coli W. It holds 22 reactions and 24 genes.
The model file names no subsystems; reactions are grouped by the subsystem or pathway that their identifiers have in BiGG, VMH, KEGG or MetaCyc, so a group may be only a fragment of its pathway.

- L-Alanine + ATP + TRNA(Ala) → L-Alanyl-tRNA(Ala) + AMP + Diphosphate in the cytosol. Alanyl-tRNA synthetase (EC 6.1.1.7), encoded by alaS [ECW_m2896].
- L-Asparagine + ATP + TRNA Asn → AMP + L-Asparaginyl-tRNA(Asn) + Diphosphate in the cytosol. Asparaginyl-tRNA synthetase (EC 6.1.1.22), encoded by asnS [ECW_m1040].
- L-Arginine + ATP + TRNA(Arg) → AMP + L-Arginyl-tRNA(Arg) + Diphosphate in the cytosol. Arginyl-tRNA synthetase (EC 6.1.1.19), encoded by argS [ECW_m2052].
- L-Aspartate + ATP + TRNA(Asp) → AMP + L-Aspartyl-tRNA(Asp) + Diphosphate in the cytosol. Aspartyl-tRNA synthetase (EC 6.1.1.12, 6.1.1.23), encoded by aspS [ECW_m2042].
- ATP + L-Cysteine + TRNA(Cys) → AMP + L-Cysteinyl-tRNA(Cys) + Diphosphate in the cytosol. Cysteinyl-tRNA synthetase (EC 6.1.1.16, 6.1.1.15), encoded by cysS [ECW_m0597].
- ATP + L-Glutamine + TRNA(Gln) → AMP + L-Glutaminyl-tRNA(Gln) + Diphosphate in the cytosol. Glutaminyl-tRNA synthetase (EC 6.1.1.18), encoded by glnS [ECW_m0732].
- ATP + L-Histidine + TRNA(His) → AMP + L-Histidyl-tRNA(His) + Diphosphate in the cytosol. Histidyl-tRNA synthetase (EC 6.1.1.21), encoded by hisS [ECW_m2738].
- ATP + L-Isoleucine + TRNA(Ile) → AMP + L-Isoleucyl-tRNA(Ile) + Diphosphate in the cytosol. Isoleucyl-tRNA synthetase (EC 6.1.1.5), encoded by ileS [ECW_m0025].
- ATP + L-Leucine + TRNA(Leu) → AMP + L-Leucyl-tRNA(Leu) + Diphosphate in the cytosol. Leucyl-tRNA synthetase (EC 6.1.1.4), encoded by leuS [ECW_m0696].
- ATP + Glycine + TRNA(Gly) → AMP + Glycyl-tRNA(Gly) + Diphosphate in the cytosol. Glycyl-tRNA synthetase (EC 6.1.1.14), encoded by glyS [ECW_m3832] and glyQ [ECW_m3833].
- ATP + L-Lysine + TRNA(Lys) → AMP + L-Lysine-tRNA (Lys) + Diphosphate in the cytosol. Lysyl-tRNA synthetase (EC 6.1.1.6), encoded by lysU [ECW_m4490] or lysS [ECW_m3143].
- ATP + L-Methionine + TRNA(Met) → AMP + L-Methionyl-tRNA (Met) + Diphosphate in the cytosol. Methionyl-tRNA synthetase (EC 6.1.1.10), encoded by metG [ECW_m2316].
- 10-Formyltetrahydrofolate + L-Methionyl-tRNA (Met) → N-Formylmethionyl-tRNA + H+ + 5,6,7,8-Tetrahydrofolate in the cytosol. Methionyl-tRNA formyltransferase (EC 2.1.2.9), encoded by fmt [ECW_m3555].
- ATP + L-Phenylalanine + TRNA(Phe) → AMP + L-Phenylalanyl-tRNA(Phe) + Diphosphate in the cytosol. Phenylalanyl-tRNA synthetase (EC 6.1.1.20), encoded by pheT [ECW_m1882] and pheS [ECW_m1883].
- ATP + L-Proline + TRNA(Pro) → AMP + Diphosphate + L-Prolyl-tRNA(Pro) in the cytosol. Prolyl-tRNA synthetase (EC 6.1.1.15), encoded by proS [ECW_m0191].
- ATP + L-Serine + TRNA(Ser) → AMP + Diphosphate + L-Seryl-tRNA(Ser) in the cytosol. Seryl-tRNA synthetase (EC 6.1.1.11), encoded by serS [ECW_m1003].
- ATP + L-Serine + TRNA(SeCys) → AMP + Diphosphate + L-Seryl-tRNA(Sec) in the cytosol. Seryl-tRNA synthetase (selenocystein) (EC 6.1.1.11), encoded by serS [ECW_m1003].
- Selenophosphate + L-Seryl-tRNA(Sec) → H+ + Phosphate + L-Selenocysteinyl-tRNA(Sec) in the cytosol. Selenocysteine synthase (EC 2.9.1.1), encoded by selA [ECW_m3866].
- ATP + TRNA(Trp) + L-Tryptophan → AMP + Diphosphate + L-Tryptophanyl-tRNA(Trp) in the cytosol. Tryptophanyl-tRNA synthetase (EC 6.1.1.2), encoded by trpS [ECW_m3639].
- ATP + L-Threonine + TRNA(Thr) → AMP + Diphosphate + L-Threonyl-tRNA(Thr) in the cytosol. Threonyl-tRNA synthetase (EC 6.1.1.3), encoded by thrS [ECW_m1888].
- ATP + TRNA(Val) + L-Valine → AMP + Diphosphate + L-Valyl-tRNA(Val) in the cytosol. Valyl-tRNA synthetase (EC 6.1.1.9), encoded by valS [ECW_m4618].
- ATP + TRNA(Tyr) + L-Tyrosine → AMP + Diphosphate + L-Tyrosyl-tRNA(Tyr) in the cytosol. Tyrosyl-tRNA synthetase (EC 6.1.1.1), encoded by tyrS [ECW_m1805].

Genes: alaS, asnS, argS, aspS, cysS, fmt, glnS, hisS, ileS, leuS, glyS, glyQ, lysU, lysS, metG, pheT, pheS, proS, selA, serS, trpS, thrS, valS, tyrS